Type: synthetic organic

Targets:
- fms related receptor tyrosine kinase 3 [FLT3] (inhibitor, inhibition; pIC50 8.3; human; PMID 27839918)
- Janus kinase 3 [JAK3] (inhibitor, inhibition; pIC50 6.9; human; PMID 27839918)
- kinase insert domain receptor [KDR] (inhibitor, inhibition; pIC50 6.9; human; PMID 27839918)
- spleen associated tyrosine kinase [SYK] (inhibitor, inhibition, selective; pIC50 8.5; human; PMID 27839918)
- spleen associated tyrosine kinase [SYK] (inhibitor, inhibition, selective; pEC50 8.0; human; PMID 27839918)
- zeta chain of T cell receptor associated protein kinase 70 [ZAP70] (inhibitor, inhibition; pIC50 7.1; human; PMID 27839918)

Ligand: mivavotinib